Uxe function in biosynthesis of cell surface polysaccharides in S
A Bifunctional UDP-Sugar 4-Epimerase Supports Biosynthesis of Multiple Cell Surface Polysaccharides in Sinorhizobium meliloti. Simon Schäper, et al. J Bacteriol. 2019 May 15;201(10):e00801-18. PMC6482925, F6

Model of Uxe function in biosynthesis of cell surface polysaccharides in S. meliloti. The combined activities of UDP-xylose synthase Uxs1 and UDP-xylose 4-epimerase Uxe result in the formation of UDP-arabinose, a nucleotide-sugar precursor in the biosynthesis of an arabinose-containing polysaccharide (APS) that promotes biofilm formation. Similar to ExoB and in addition to its UDP-xylose 4-epimerase activity, Uxe catalyzes epimerization between UDP-glucose and UDP-galactose, thereby supporting biosynthesis of the symbiotically relevant polysaccharides succinoglycan (SG), galactoglucan (GG), and lipopolysaccharide (LPS). Opposite transcriptional regulation of the aps operon by CuxR–c-di-GMP and MucR integrates the APS biosynthesis pathway into the global regulatory network of exopolysaccharide biosynthesis and swimming motility. UDP-GlcA, UDP-glucuronate; UDP-Xyl, UDP-xylose; UDP-Ara, UDP-arabinose; UDP-Glu, UDP-glucose; UDP-Gal, UDP-galactose.
